A drug

Properties:
Type: Gene therapy product

Efficacy:
Dystrophic epidermolysis bullosa treatment

Diseases:
Dystrophic epidermolysis bullosa (COL7A1 mutation)

Targets:
COL7A1

Pathways of the targets:
Protein digestion and absorption (hsa04974)

The drug described above: Beremagene geperpavec (USAN/INN)
KEGG drug D12632
Also called: Vyjuvek (TN)

Classification:
Anatomical Therapeutic Chemical (ATC) classification > D DERMATOLOGICALS > D03 PREPARATIONS FOR TREATMENT OF WOUNDS AND ULCERS > D03A CICATRIZANTS > D03AX Other cicatrizants > D03AX16 Beremagene geperpavec
Target-based classification of drugs > Not elsewhere classified > Organismal systems > Digestive system > COL7A1
New drug approvals in the USA [br08319.html] > Cellular and gene therapy products
New drug approvals in the USA, Europe and Japan [br08328.html] > Approval dates by FDA, EMA and PMDA

Comment:
Treatment of epidermolysis bullosa dystrophica
ATC code: D03AX16
Product: D12632<US>

Cross-references:
CAS: 2241888-62-8
PubChem: 497621045
